lhx8a (ZFIN:ZDB-GENE-031008-2)
Organism: Danio rerio
Type: Gene Ontology causal activity model

Annotated activities:
- lhx8a has DNA-binding transcription factor activity [PMID 15355794]